MNXR202843: reaction in the MetaNetX namespace

Reaction: S-adenosyl-L-homocysteine (MNXM1102167) + a 5'-end (N(2),N(7)-dimethyl 5'-triphosphoguanosine)-ribonucleoside in snoRNA (MNXM1563441) = S-adenosyl-L-methionine (MNXM1363767) + a 5'-end (N(7)-methyl 5'-triphosphoguanosine)-ribonucleoside in snoRNA (MNXM1563439)
Not balanced or not checked.
Compounds:
- S-adenosyl-L-homocysteine (MNXM1102167; chebi:57856), C14H20N6O5S, charge 0, SMILES NC1=NC=NC2=C1N=CN2[C@@H]1O[C@H](CSCC[C@H]([NH3+])C(=O)[O-])[C@@H](O)[C@H]1O
- a 5'-end (N(2),N(7)-dimethyl 5'-triphosphoguanosine)-ribonucleoside in snoRNA (MNXM1563441; rheaG:19088)
- S-adenosyl-L-methionine (MNXM1363767; chebi:59789), C15H23N6O5S, charge 1, SMILES C[S+](CC[C@H]([NH3+])C(=O)[O-])C[C@H]1O[C@@H](N2C=NC3=C2N=CN=C3N)[C@H](O)[C@@H]1O
- a 5'-end (N(7)-methyl 5'-triphosphoguanosine)-ribonucleoside in snoRNA (MNXM1563439; rheaG:19086)

The same reaction in each source database:
- Rhea 78475: a 5'-end (N(7)-methyl 5'-triphosphoguanosine)-ribonucleoside in snoRNA + S-adenosyl-L-methionine = a 5'-end (N(2),N(7)-dimethyl 5'-triphosphoguanosine)-ribonucleoside in snoRNA + S-adenosyl-L-homocysteine + H(+)
